Hepatectomy-Induced Alterations in Hepatic Perfusion and Function - Toward Multi-Scale Computational Modeling for a Better Prediction of Post-hepatectomy Liver Function
Hepatectomy-Induced Alterations in Hepatic Perfusion and Function - Toward Multi-Scale Computational Modeling for a Better Prediction of Post-hepatectomy Liver Function. Bruno Christ, et al. Front Physiol. 2021;12:733868. PMC8637208, F5

Cellular adaptations to changes in tissue perfusion and mechanical properties (mechanotransduction, signaling, metabolism). The extracellular matrix (collagen, proteoglycans) plays an important role in how changes in perfusion and pressure are translated to changes in stiffness and force. Changes in stiffness and force are sensed by cadherins and integrins (mechanotransduction), which transfer the information via signaling cascades. A main signaling route is the FAK to YAP/TAZ pathway, with important crosstalk from the Hippo pathway. Important signaling pathways regulating metabolism can be modified due to mechanotransduction, among them AMPK, PI3K/AKT, MAPK, JNK and β-catenin which regulate central metabolic functions. See section 2.5 for details.

Possible Homo sapiens genes, matched automatically to the figure's text: CTNNB1, RHOA, LATS1, LATS2, FYN, MST1
